Organism: Homo sapiens

Regulation collected from pathway and interaction resources:
- HNF4A (Hepatocyte nuclear factor 4-alpha) induces transcription of [this gene product] [TransmiR; PMID 23775631]

Target: hsa-miR-487
Identifier: MIMAT0002178